Relations of Homo sapiens DBP in Comparative Toxicogenomics Database, through Pathway Commons
Gene-to-gene relations here were derived automatically, often by joining two papers through a shared chemical. They need not mean that one gene acts on the other.

DBP has its expression controlled by NOG [PMID 27188386]; TGFB1 [PMID 30165855].
DBP is affected by 17beta-estradiol [PMID 23019147, 30165855, 31614463]; FR900359 [PMID 37730182]; N(alpha)-methyl-L-tryptophan [PMID 31054353]; acrylamide [PMID 32763439]; aflatoxin B1 [PMID 30157460]; avobenzone [PMID 31016361]; benzo[a]pyrene [PMID 21569818, 32234424]; benzo[e]pyrene [PMID 30157460]; bisphenol A [PMID 29275510, 30816183, 32528016, 33297044, 35192832]; copper(II) sulfate [PMID 19549813]; cyclosporin A [PMID 20106945]; dorsomorphin [PMID 27188386]; entinostat [PMID 27188386]; lead(0) [PMID 28903495]; methapyrilene [PMID 30157460]; methylisothiazolinone [PMID 31629900]; nickel atom [PMID 24768652, 25583101]; niclosamide [PMID 36318118]; perfluorononanoic acid [PMID 32588087]; perfluorooctane-1-sulfonic acid [PMID 32588087]; prednisolone [PMID 16269518]; silicon dioxide [PMID 25895662]; sodium arsenite [PMID 12760830].